Pathway shows the influence of adipocytes on cancer
Key Role of Obesity in Genitourinary Tumors with Emphasis on Urothelial and Prostate Cancers. Matteo Santoni, et al. Cancers (Basel). 2019 Sep;11(9):1225. PMC6770077, F1

The pathway shows the influence of adipocytes on cancer. The arrows indicate induction or activation, the line ending with an oval segment (AMPK on mTOR) indicates inhibition. The substances released from adipocytes diffuse through the blood circulation and reach cancer cells where activate different cellular pathways. The latter lead to an increase of cell proliferation, survival and angiogenesis. IGF1: Insulin-like growth factor I. IGF1R: Insulin-like growth factor 1 receptor. INSR: Insulin receptor. IRS1: Insulin receptor substrate 1. BAD: Bcl2-associated agonist of cell death. MAPK: Mitogen-activated protein kinase. LEPR: Leptin receptor. ADIPOR1: Adiponectin receptor protein 1. ADIPOR2: Adiponectin receptor protein 2. VEGFA: Vascular endothelial growth factor A. AMPK: AMP-activated protein kinase. mTOR: Serine/threonine-protein kinase mTOR. CP: Ceruloplasmin. SLC31A1: High affinity copper uptake protein 1. TNF: Tumor necrosis factor. TNFRSF: Tumor necrosis factor receptor superfamily. IL6: Interleukin-6. IL6R: Interleukin-6 receptor subunit alpha. PTGS2: Prostaglandin G/H synthase 2. PI3K: Phosphoinositide 3-kinases. AKT: serine/threonine kinase. HIF1A: Hypoxia-inducible factor 1-alpha.

Possible Homo sapiens genes, matched automatically to the figure's text: IL6, IGF1, SLC31A1, IL6R, LEPR, INSR, ADIPOR1, ADIPOR2, IRS1, MT-CO2, MTOR
